Relations of Homo sapiens FAM186B in Comparative Toxicogenomics Database, through Pathway Commons

FAM186B is affected by BKM120 [PMID 36139627]; N(alpha)-methyl-L-tryptophan [PMID 31054353]; benzo[a]pyrene [PMID 25690898, 27901495]; sodium arsenite [PMID 29301061]; sotorasib [PMID 36139627]; trametinib [PMID 36139627].